Mitochondria-associated ER membranes and cell physiology
Mitochondria-Associated Endoplasmic Reticulum Membranes in Cardiovascular Diseases. Peng Gao, et al. Front Cell Dev Biol. 2020;8:604240. PMC7680862, F1

Mitochondria-associated ER membranes and cell physiology. (A) Lipid synthesis and transfer. The MAMs account for PS generation through PSS, and PS synthesized in ER is then transferred to mitochondria by ORP5 and ORP8 for further conversion to PE. In addition, caveolin-1 inserted into the ER participates in ER-mitochondrial cholesterol transfer. (B) Ca2+ transfer and apoptosis. Ca2+ transfer from ER to mitochondria is mediated by a protein complex consisting IP3R1 in ER or RYR in SR, GRP75, and VDAC1 in OMM, then Ca2+ is transported into mitochondrial matrix via MCU. Excessive mitochondrial Ca2+ uptake triggers opening of mPTP to initiate apoptosis. Activation of caspase 8 activates downstream caspases and induces NOGO B cleavage, which is inhibited by cFLIPL. Some proteins are located on MAM govern the apoptotic pathway by preserving intraorganellar Ca2+ transfer, such as PML, BCL-XL, or PTEN. (C) Mitochondrial dynamics. The recruitment of main mitochondrial fission protein DRP1 to MAM is regulated by Mff, Fis1 and Syntaxin-17. And mitochondrial fusion is controlled by MFN2 on OMM and OPA1 on IMM. (D) Autophagy. At rest, Syntaxin-17 binds to DRP1, but in the absence of nutrients, DRP1 is replaced by pre-autophagosome marker ATG14L, which promotes the enrichment of mTORC2 and AKT to initiate the formation of autophagosome. The anchor sets formed by VAPB in ER and RMDB3 on OMM regulate autophagy by maintaining MAMs. (E) ROS generation and ER stress. Oxidative condition induces ser36 phosphorylation of p66Shc, resulting in p66Shc transfer to MAMs and produce ROS, which stimulates ER stress via IRE1 and PERK. Sigma-1R located on MAMs could stabilize IRE1. (F) Inflammation. Upon stimulation, NLRP3 is transferred from ER to MAMs where it interacts with its adaptor ASC and TXNIP to initiate inflammasome formation. AKT, serine/threonine kinase; ASC, apoptosis-associated speck-like protein; ATG14L, autophagy-related 14-like; BCL-XL, B cell lymphoma extra-large; cFLIPL, FADD-like apoptosis regulators; DRP1, dynamin-related protein 1; ER, endoplasmic reticulum; Fis1, fission 1 protein; GRP75, chaperone 75 kDa glucose-regulated protein; IP3R1, inositol-1,4,5-triphosphate receptor type 1; IMM, inner mitochondrial membrane; IRE1, inositol-requiring enzyme 1; MAM, mitochondria-associated ER membrane; Mff, mitochondrion fission factor; MCU, mitochondrial calcium uniporter; MFN2, mitofusin 2; mTORC2, mammalian target of rapamycin complex 2; NOGO B, neurite outgrowth inhibitor B; NLRP3, pyrin domain-containing 3 protein; OPA1, optic atrophy protein 1; ORP5, oxysterol-binding protein-related protein 5; OMM, outer mitochondrial membrane; PE, phosphatidylethanolamine; PERK, protein kinase-like ER kinase; PML, promyelocytic leukemia protein; PS, phosphatidylserine; PSS, PS synthase; PTEN, phosphatase and tensin homolog; RMDB3, regulator of microtubule dynamics 3; ROS, reactive oxygen species; RYR, ryanodine receptor; TXNIP, thioredoxin interacting protein; VAMP, vesicle associated membrane protein; VAPB, VAMP-associated protein B; VDAC1, voltage-dependent anion-selective channel protein 1.

Automatic matches of the figure's words to Homo sapiens gene names (unchecked): PSS, TXNIP, PML, PTEN, MCU, VDAC1, OPA1, NLRP3, GPR75, FIS1, MFF, MTOR, C2, VAPB
